# integral membrane protein GPR137
KEGG ortholog K22989
Symbol: GPR137

[Functional classification]
KEGG Orthology (KO) > Brite Hierarchies > Protein families: signaling and cellular processes > G protein-coupled receptors
G protein-coupled receptors > Others > Others > Orphan GPCRs

[Genes in model organisms]
Homo sapiens (human): GPR137C, GPR137, GPR137B
Mus musculus (house mouse): Gpr137, Gpr137c, Gpr137b
Rattus norvegicus (rat): Gpr137b, Gpr137c, Gpr137
Danio rerio (zebrafish): gpr137ba, gpr137bb, gpr137, gpr137c

[Cross-references]
TC: 9.B.123.1 9.B.123.2

[References]
Spangenberg C et al. Cloning and characterization of a novel gene (TM7SF1) encoding a putative seven-pass transmembrane protein that is upregulated during kidney development. Genomics 48:178-85 (1998) PMID:9521871
